microRNA: hsa-miR-4252
Species: Homo sapiens
Database: miRTarBase
Content: experimentally tested microRNA to target interactions; genes are those of the organism named

Weak evidence from HITS-CLIP, PMID 19536157 (27):
- BEND3 (BEN domain containing 3)
- PCLAF (PCNA clamp associated factor)
- MACROD2 (mono-ADP ribosylhydrolase 2)
- STON2 (stonin 2)
- MYLK (myosin light chain kinase)
- EHHADH (enoyl-CoA hydratase and 3-hydroxyacyl CoA dehydrogenase)
- ZNF598 (zinc finger protein 598, E3 ubiquitin ligase)
- TMEFF2 (transmembrane protein with EGF like and two follistatin like domains 2)
- TAOK1 (TAO kinase 1)
- TFCP2L1 (transcription factor CP2 like 1)
- MAPK14 (mitogen-activated protein kinase 14)
- THOC5 (THO complex subunit 5)
- S100A9 (S100 calcium binding protein A9)
- RUNDC3B (RUN domain containing 3B)
- MAPK1 (mitogen-activated protein kinase 1)
- PHF12 (PHD finger protein 12)
- NUP93 (nucleoporin 93)
- DYNLL2 (dynein light chain LC8-type 2)
- DYRK3 (dual specificity tyrosine phosphorylation regulated kinase 3)
- ALDH5A1 (aldehyde dehydrogenase 5 family member A1)
- DERL2 (derlin 2)
- FAXC (failed axon connections homolog, metaxin like GST domain containing)
- IL6ST (interleukin 6 cytokine family signal transducer)
- S1PR1 (sphingosine-1-phosphate receptor 1)
- SNRNP25 (small nuclear ribonucleoprotein U11/U12 subunit 25)
- TRIP13 (thyroid hormone receptor interactor 13)
- TASOR2 (transcription activation suppressor family member 2)

Weak evidence from HITS-CLIP, PMID 23313552 (53):
AFF3, CHST6, ELOVL6, DOCK7, STX4, C15orf40, ATP13A4, PPIL4, TPGS1, STK4, CFAP97D1, HMX3, LRIF1, MYPN, IFIT3, PDK3, FAM151B, ZYG11A, NLRP9, H2AC11, TFRC, EMC1, CACNG8, LIMD1, RPS19,
ZNF785, FAHD1, C5AR2, GINM1, ZNF101, BKGD, C3orf70, RBM23, IRGQ, RAB33B, MRI1, ORAI2, CD28, CCDC38, UBXN2A, ITPRIPL2, MPLKIP, ZBTB8B, FAM234B, SETD1A, ZNF749, TIPIN, ADH5, ZNF383, GLG1,
SIX4, LRRC3C, ZNF878

Weak evidence from HITS-CLIP, PMID 23706177 (14):
CA5B, CEP20, PABPC1, MUC20, TRIM68, CD96, ZNF852, NUP205, CDNF, SIAE, TVP23C, GSR, LIX1L, LRTOMT

Weak evidence from HITS-CLIP, PMID 23824327 (107):
- MFSD2A (MFSD2 lysolipid transporter A, lysophospholipid)
- HACE1 (HECT domain and ankyrin repeat containing E3 ubiquitin protein ligase 1)
- GOSR1 (golgi SNAP receptor complex member 1)
- DNAJC16 (DnaJ heat shock protein family (Hsp40) member C16)
- ATG2A (autophagy related 2A)
- SLC16A4 (solute carrier family 16 member 4)
- H2BC15 (H2B clustered histone 15)
- MELK (maternal embryonic leucine zipper kinase)
- CSE1L (chromosome segregation 1 like)
- PLPP4 (phospholipid phosphatase 4)
- PXMP4 (peroxisomal membrane protein 4)
- RBM22 (RNA binding motif protein 22)
- TMEM145 (transmembrane protein 145)
- TIMELESS (timeless circadian regulator)
- ZNF286B (zinc finger protein 286B (pseudogene))
- PDCL3 (phosducin like 3)
- ZNF695 (zinc finger protein 695)
- OLFML2A (olfactomedin like 2A)
- PGM3 (phosphoglucomutase 3)
- YIPF4 (Yip1 domain family member 4)
- TAF13 (TATA-box binding protein associated factor 13)
- CCNG1 (cyclin G1)
- AVPR1A (arginine vasopressin receptor 1A)
- CCT4 (chaperonin containing TCP1 subunit 4)
- VPS52 (VPS52 subunit of GARP complex)
- GK5 (glycerol kinase 5)
- POU2F3 (POU class 2 homeobox 3)
- SIGLEC9 (sialic acid binding Ig like lectin 9)
- MEIOC (meiosis specific with coiled-coil domain)
- SLC35E2A (solute carrier family 35 member E2A (pseudogene))
- SF3A1 (splicing factor 3a subunit 1)
- CASS4 (Cas scaffold protein family member 4)
- ZNF546 (zinc finger protein 546)
- DNAL1 (dynein axonemal light chain 1)
- REEP3 (receptor accessory protein 3)
- SC5D (sterol-C5-desaturase)
- FUT1 (fucosyltransferase 1 (H blood group))
- RSRC1 (arginine and serine rich coiled-coil 1)
- HAUS3 (HAUS augmin like complex subunit 3)
- RBBP4 (RB binding protein 4, chromatin remodeling factor)
- DEFB105B (defensin beta 105B)
- TBC1D24 (TBC1 domain family member 24)
- NRXN3 (neurexin 3)
- EHD4 (EH domain containing 4)
- KIAA1210 (KIAA1210)
- OR51E2 (olfactory receptor family 51 subfamily E member 2)
- POFUT2 (protein O-fucosyltransferase 2)
- ATAT1 (alpha tubulin acetyltransferase 1)
- CEP57L1 (centrosomal protein 57 like 1)
- NUP42 (nucleoporin 42)
- VEGFC (vascular endothelial growth factor C)
- RNASEH2B (ribonuclease H2 subunit B)
- ACAD8 (acyl-CoA dehydrogenase family member 8)
- FNBP1 (formin binding protein 1)
- ZDHHC24 (zDHHC palmitoyltransferase 24)
- ZNF652 (zinc finger protein 652)
- CD209 (CD209 molecule)
- CLMP (CXADR like cell adhesion molecule)
- NDUFC2 (NADH:ubiquinone oxidoreductase subunit C2)
- METTL8 (methyltransferase 8, tRNA N3-cytidine)
- FRMD8 (FERM domain containing 8)
- CYP1A2 (cytochrome P450 family 1 subfamily A member 2)
- LIN9 (lin-9 DREAM MuvB core complex component)
- CBX5 (chromobox 5)
- DEFB105A (defensin beta 105A)
- CDC14B (cell division cycle 14B)
- ZC3H12B (zinc finger CCCH-type containing 12B)
- ABCF3 (ATP binding cassette subfamily F member 3)
- SEC63 (SEC63 protein translocation regulator)
- TACR2 (tachykinin receptor 2)
- UGGT1 (UDP-glucose glycoprotein glucosyltransferase 1)
- TRAPPC2 (trafficking protein particle complex subunit 2)
- RPL27A (ribosomal protein L27a)
- CRKL (CRK like proto-oncogene, adaptor protein)
- TMEM33 (transmembrane protein 33)
- S1PR2 (sphingosine-1-phosphate receptor 2)
- GPR75 (G protein-coupled receptor 75)
- H2AC12 (H2A clustered histone 12)
- VGLL3 (vestigial like family member 3)
- ZNF610 (zinc finger protein 610)
- ACACB (acetyl-CoA carboxylase beta)
- CHAF1B (chromatin assembly factor 1 subunit B)
- OCIAD2 (OCIA domain containing 2)
- EPB41 (erythrocyte membrane protein band 4.1)
- TTC39A (tetratricopeptide repeat domain 39A)
- ZFP69B (ZFP69 zinc finger protein B)
- ZNF286A (zinc finger protein 286A)
- POLA2 (DNA polymerase alpha 2, accessory subunit)
- SRPX2 (sushi repeat containing protein X-linked 2)
- ABHD17B (abhydrolase domain containing 17B, depalmitoylase)
- RNF115 (ring finger protein 115)
- MBD3 (methyl-CpG binding domain protein 3)
- POFUT4 (protein O-fucosyltransferase 4)
- ALG9 (ALG9 alpha-1,2-mannosyltransferase)
- TRIM16L (tripartite motif containing 16 like (pseudogene))
- CHEK1 (checkpoint kinase 1)
- HSD17B12 (hydroxysteroid 17-beta dehydrogenase 12)
- TIMM29 (translocase of inner mitochondrial membrane 29)
- BBS5 (Bardet-Biedl syndrome 5)
- NEK9 (NIMA related kinase 9)
- MYLK3 (myosin light chain kinase 3)
- FUS (FUS DNA/RNA binding protein)
- KLLN (killin, p53 regulated DNA replication inhibitor)
- DTX3L (deltex E3 ubiquitin ligase 3L)
- ZNF43 (zinc finger protein 43)
- AMER3 (APC membrane recruitment protein 3)
- ZNF234 (zinc finger protein 234)

Weak evidence from HITS-CLIP, PMID 24906430 (7):
- ANGPT4 (angiopoietin 4)
- GMPR (guanosine monophosphate reductase)
- LANCL3 (LanC like family member 3)
- MCTS1 (MCTS1 re-initiation and release factor)
- REXO2 (RNA exonuclease 2)
- SPRYD4 (SPRY domain containing 4)
- ZNF543 (zinc finger protein 543)

Weak evidence from HITS-CLIP, PMID 27418678 (10):
- IKZF3 (IKAROS family zinc finger 3)
- ABCB7 (ATP binding cassette subfamily B member 7)
- ZNF730 (zinc finger protein 730)
- FHL2 (four and a half LIM domains 2)
- C17orf75 (chromosome 17 open reading frame 75)
- SLC24A4 (solute carrier family 24 member 4)
- TMEM184C (transmembrane protein 184C)
- HSBP1 (heat shock factor binding protein 1)
- OR7D2 (olfactory receptor family 7 subfamily D member 2)
- SSBP2 (single stranded DNA binding protein 2)

Weak evidence from HITS-CLIP, PMID 28735896 (1):
PPAN-P2RY11

Weak evidence from PAR-CLIP, PMID 20371350 (1):
FADS6

Weak evidence from PAR-CLIP, PMID 21572407 (14):
ARPP19 BLOC1S4 DUSP28 FN3KRP GIGYF1 GON7 KLHL15 PDE12 PLEKHA3 PTK6 RAB5B SMU1 SSTR2 UTP6

Weak evidence from PAR-CLIP, PMID 22012620 (6):
CELF1, MOGAT1, MTPAP, NME6, NOL9, PCMTD1

Weak evidence from PAR-CLIP, PMID 22291592 (5):
HOXA13, KIAA1671, MC2R, TXNDC16, TMEM67

Weak evidence from PAR-CLIP, PMID 23446348 (55):
- KLHL27 (kelch like family member 27)
- RESF1 (retroelement silencing factor 1)
- MRNIP (MRN complex interacting protein)
- PLA2G12A (phospholipase A2 group XIIA)
- WSB1 (WD repeat and SOCS box containing 1)
- KDELR1 (KDEL endoplasmic reticulum protein retention receptor 1)
- AGO3 (argonaute RISC catalytic component 3)
- GABPB1 (GA binding protein transcription factor subunit beta 1)
- POLQ (DNA polymerase theta)
- TMEM59 (transmembrane protein 59)
- FIG4 (FIG4 phosphoinositide 5-phosphatase)
- KIF1C (kinesin family member 1C)
- PAICS (phosphoribosylaminoimidazole carboxylase and phosphoribosylaminoimidazolesuccinocarboxamide synthase)
- ZNF563 (zinc finger protein 563)
- HMGB1 (high mobility group box 1)
- CRISPLD2 (cysteine rich secretory protein LCCL domain containing 2)
- SLC25A15 (solute carrier family 25 member 15)
- CREB1 (cAMP responsive element binding protein 1)
- GGA2 (golgi associated, gamma adaptin ear containing, ARF binding protein 2)
- MINDY2 (MINDY lysine 48 deubiquitinase 2)
- ZNF460 (zinc finger protein 460)
- TRPM1 (transient receptor potential cation channel subfamily M member 1)
- ISY1 (ISY1 spliceosome associated protein)
- CALCOCO2 (calcium binding and coiled-coil domain 2)
- ZNF791 (zinc finger protein 791)
- SLC1A5 (solute carrier family 1 member 5)
- NIPAL1 (NIPA like domain containing 1)
- PRIM1 (DNA primase subunit 1)
- CNKSR3 (CNKSR family member 3)
- ZNF491 (zinc finger protein 491)
- MED18 (mediator complex subunit 18)
- MIXL1 (Mix paired-like homeobox)
- KCNK6 (potassium two pore domain channel subfamily K member 6)
- C1orf50 (chromosome 1 open reading frame 50)
- DMKN (dermokine)
- SDHAF1 (succinate dehydrogenase complex assembly factor 1)
- ABRAXAS1 (abraxas 1, BRCA1 A complex subunit)
- TRIM58 (tripartite motif containing 58)
- STAR (steroidogenic acute regulatory protein)
- TMCO1 (transmembrane and coiled-coil domains 1)
- PRPF4 (pre-mRNA splicing tri-snRNP complex factor PRPF4)
- COMTD1 (catechol-O-methyltransferase domain containing 1)
- DDX19B (DEAD-box helicase 19B)
- NEK8 (NIMA related kinase 8)
- AQR (aquarius intron-binding spliceosomal factor)
- CLK4 (CDC like kinase 4)
- F2RL3 (F2R like thrombin or trypsin receptor 3)
- ARLN (allregulin)
- PPIP5K2 (diphosphoinositol pentakisphosphate kinase 2)
- IMPA1 (inositol monophosphatase 1)
- TCF23 (transcription factor 23)
- TSLIG2 (tRNA splicing ligase complex subunit 2)
- DCAF7 (DDB1 and CUL4 associated factor 7)
- EIF3F (eukaryotic translation initiation factor 3 subunit F)
- GPR157 (G protein-coupled receptor 157)

Weak evidence from PAR-CLIP, PMID 23592263 (21):
USF3, BMP3, MRPL3, LSM1, SDC4, SETD3, ZNF587, OTULINL, YPEL2, TCOF1, SLC9A7, MRPS14, GNB1L, C3, GARIN3, RGS9BP, MARVELD2, EXOSC2, TMPPE, NUFIP2, NT5DC3

Weak evidence from PAR-CLIP, PMID 24398324 (1):
- TNRC6A (trinucleotide repeat containing adaptor 6A)

Weak evidence from PAR-CLIP, PMID 26701625 (27):
- C11orf98 (chromosome 11 open reading frame 98)
- CD3G (CD3 gamma subunit of T-cell receptor complex)
- CRP (C-reactive protein)
- DCPS (decapping enzyme, scavenger)
- ELFN2 (extracellular leucine rich repeat and fibronectin type III domain containing 2)
- ENPP1 (ectonucleotide pyrophosphatase/phosphodiesterase 1)
- FBXW7 (F-box and WD repeat domain containing 7)
- GCM1 (GCM transcription factor 1)
- HCAR1 (hydroxycarboxylic acid receptor 1)
- MAPKAPK5 (MAPK activated protein kinase 5)
- MTX3 (metaxin 3)
- PAPOLG (poly(A) polymerase gamma)
- PCDHB16 (protocadherin beta 16)
- PCNP (PEST proteolytic signal containing nuclear protein)
- PELP1 (proline, glutamate and leucine rich protein 1)
- PIGO (phosphatidylinositol glycan anchor biosynthesis class O)
- PSMG4 (proteasome assembly chaperone 4)
- SLX4 (SLX4 structure-specific endonuclease subunit)
- SMAD5 (SMAD family member 5)
- SRSF1 (serine and arginine rich splicing factor 1)
- TNFRSF10A (TNF receptor superfamily member 10a)
- USP22 (ubiquitin specific peptidase 22)
- WHAMM (WASP homolog associated with actin, golgi membranes and microtubules)
- ZNF221 (zinc finger protein 221)
- ZNF570 (zinc finger protein 570)
- ZNF726 (zinc finger protein 726)
- ZSCAN22 (zinc finger and SCAN domain containing 22)

Weak evidence from PAR-CLIP, PMID 27292025 (106):
ALDOA, APOC3, AQP6, ARL10, ARL5A, BLOC1S5, BTLA, C6orf141, CA6, CBFA2T2, CCDC8, CEP104, CHP1, COL9A2, COLCA1, CYP4F3, DDX52, DENND6B, DUSP19, EEF2K, EVC, FAM241A, FCRL2, FOXL2NB, GABPB2,
GAN, GLB1L3, GNL3L, GNS, HECW2, HELZ, IBA57, IGF2R, IMPACT, KIF3A, KLF10, KLF2, KNSTRN, LAMC3, LAT2, LHPP, LIPH, LPIN3, LRRD1, LYZ, MAGI3, MMS22L, MRM3, MRPS10, MTHFD1,
NECAB3, NME1-NME2, NONO, NR2F6, ORC6, PLEKHG2, PLXNA3, PPIL6, PPM1K, PRND, PRPS1, PRXL2C, QPCT, QPCTL, RASSF9, RBM43, RILPL1, RNF125, RPL18A, RPL7L1, RTCB, SFXN2, SHOC2, SLC12A8, SLC27A4,
SLC30A4, SMTNL2, SNTB2, SRSF7, STEAP2, STK32A, STRIP2, SUFU, SYNJ2BP, TBC1D14, TBX20, TERF2, TGIF1, TLCD2, TMED4, TMEM170A, TNPO1, TRIM45, TRIM65, TSPEAR-AS2, TTC39C, TUFT1, VCAM1, VPS53, WDR5B,
WT1, ZNF100, ZNF555, ZNF607, ZNF70, ZNF844
